Candidate Homo sapiens genes, from OCR of the figure and alias matching: CDH1, RECK, MMP3, MMP9, TIMP3, MIR145, ADAM17

Caption: miRNA involved in the invasion and metastasis pathways in glioblastoma; miR-451 blocks the PI3K/Akt/Snail signaling pathway to suppress EMT and metastasis. The expression of E-cadherin maintains the structural integrity of epithelial cells. E-cadherin is repressed by ERK5, while the ERK5 pathway is inhibited by miR-200b-3p, reducing EMT and glioma cell proliferation. The Wnt pathway, which promotes EMT and invasion, can be blocked by miR-504, which blocks the Wnt receptor FZD7. The expression of various matrix metalloproteinases and the metalloproteinase inhibitor 3 (TIM3) can also be controlled by miRNAs.
Paper: MicroRNA Interrelated Epithelial Mesenchymal Transition (EMT) in Glioblastoma. Botle Precious Setlai, et al. Genes (Basel). 2022 Feb;13(2):244. PMC8872331, F4
Pathway figure: MicroRNA Interrelated Epithelial Mesenchymal Transition (EMT) in Glioblastoma
